Automatic matches of the figure's words to Homo sapiens gene names (unchecked): TGFBR2, TGFBR1, SMAD2, SMAD3, SMAD4
Automatic matches of the figure's words to Mus musculus gene names (unchecked): Tgfbr2, Tgfbr1, Smad2, Smad3, Smad4

Caption: Schematic representation of TGF-β signaling pathway.
Paper: Involvement of TGF-β and Autophagy Pathways in Pathogenesis of Diabetes: A Comprehensive Review on Biological and Pharmacological Insights. Fatemeh Heydarpour, et al. Front Pharmacol. 2020;11:498758. PMC7522371, F4
Pathway figure: TGFB signaling pathway
